Organism: Pseudomonas aeruginosa PAO1
Location: Cytoplasmic Membrane
General function: transport
Specific function: transporter activity

Protein: probable amino acid permease (PA2203)